A compound

[Properties]
- Formula: C11H20O10
- Exact mass: 312.1056
- Mol weight: 312.27

[Reactions]
- this compound + Mandelonitrile <=> Vicianin + H2O (R03642, EC 3.2.1.119)

[Classification]
- Compounds with biological roles > Carbohydrates > Oligosaccharides > Disaccharides

Name of this compound: Vicianose
KEGG compound C01625
Also called: O-alpha-L-Arabinopyranosyl-(1-6)-D-glucopyranose

[Comment]
- Same as: G00688

[Cross-references]
- CAS: 14116-69-9
- PubChem: 4776
- KNApSAcK: C00001155
- NIKKAJI: J8.484K
